cadherin-related family member 2
KEGG ortholog K16502
Symbol: CDHR2, PCDH24, PCLKC

Genes in model organisms:
Homo sapiens (human): CDHR2
Rattus norvegicus (rat): Cdhr2
